MNXR172831: glycine hydroxymethyltransferase

Reaction: holo-SHMT (MNXM1100181) = apo-SHMT (MNXM1100182) + pyridoxal 5'-phosphate (MNXM161)
Not balanced or not checked.
Compounds:
- holo-SHMT (MNXM1100181; sabiorkM:31069)
- apo-SHMT (MNXM1100182; sabiorkM:31070)
- pyridoxal 5'-phosphate (MNXM161; chebi:597326), C8H8NO6P, charge -2, SMILES CC1=C(O)C(C=O)=C(COP(=O)([O-])[O-])C=N1
EC numbers: 2.1.2.1 (glycine hydroxymethyltransferase)

The same reaction in each source database:
- SABIO-RK 15046: Pyridoxal phosphate + apo-SHMT = holo-SHMT
